HSD17B1 (Homo sapiens): relations recorded in Recon X
These relations were computed from reaction records, so a cited paper may support only one of the underlying steps.

HSD17B1 catalyses a step that follows the step catalysed by STS [PMID 2668275, 6957717, 12943747, 16054388, 18855374].
HSD17B1 catalyses a step that precedes the step catalysed by SULT1E1 [PMID 8185618, 11301044, 11535246, 12943747, 16054388, 18161906 and 3 more].
HSD17B1 controls consumption of 17beta-estradiol [PMID 12697717, 12943747, 16054388, 19027824]; estrone [PMID 12943747, 16054388, 18855374, 21232530].
HSD17B1 controls production of 17beta-estradiol [PMID 12943747, 16054388, 18855374]; estrone [PMID 12697717, 12943747, 16054388, 19027824].